# ST8SIA6, ST8 alpha-N-acetyl-neuraminide alpha-2,8-sialyltransferase 6 (Homo sapiens)

Lipid-related gene in the LIPID MAPS Proteome Database (LMP004919). Gene ID 338596. UniProt P61647.

Synonyms: SIA8F; SIAT8F; ST8SIA-VI
Alternate names: alpha-2,8-sialyltransferase 8F; SIAT8-F; ST8SiaVI; sialytransferase St8Sia VI; sialyltransferase St8Sia VI; alpha-2,8-sialyltransferase 8F variant 2; alpha-2,8-sialyltransferase 8F variant 3; sialyltransferase 8F (alpha-2, 8-sialyltransferase)
Map Location: 10p12.33
EC Number: 2.4.99.-
Summary: Sialic acid is a key determinate of oligosaccharide structures involved in cell-cell communication, cell-substrate interaction, adhesion, and protein targeting. ST8SIA6 belongs to a family of sialyltransferases (EC 2.4.99.8) that synthesize sialylglycoconjugates (Takashima et al., 2002 [PubMed 11980897]).[supplied by OMIM, Mar 2008]
Function: Prefers O-glycans to N-glycans or glycolipids as acceptor substrates. The minimal acceptor substrate is the NeuAc- alpha-2,3(6)-Gal sequence at the non-reducing end of their carbohydrate groups (By similarity).
Pathway: Protein modification; protein glycosylation.
Similarity: Belongs to the glycosyltransferase 29 family.
Subcellular Location: Golgi apparatus membrane ; Single-pass type II membrane protein .
Reactome pathways: N-Glycan antennae elongation; N-glycan antennae elongation in the medial/trans-Golgi; Sialic acid metabolism; Synthesis of substrates in N-glycan biosythesis
GO function: sialyltransferase activity (ISS)
GO process: carbohydrate biosynthetic process (ISS); cellular protein metabolic process (TAS); ganglioside biosynthetic process (ISS); glycolipid biosynthetic process (ISS); glycoprotein metabolic process (ISS); oligosaccharide metabolic process (ISS); post-translational protein modification (TAS); protein N-linked glycosylation via asparagine (TAS); protein O-linked glycosylation (ISS); sialylation (ISS)
GO component: Golgi membrane (TAS); integral component of Golgi membrane (IEA)
Domains: Glycosyl transferase, family 29; Sialyltransferase